RHEA:19257: carbonyl reductase (NADPH)

Enzyme classification: EC 1.1.1.184, carbonyl reductase (NADPH); EC 1.1.1.2, alcohol dehydrogenase (NADP(+))
Equation: a secondary alcohol + NADP(+) = a ketone + NADPH + H(+)
Left side:
- a secondary alcohol [secondary alcohol]: CHEBI:35681; formula CH2OR2, charge 0; SMILES *C(*)O
- NADP(+) [NADP(3−)]: CHEBI:58349; formula C21H25N7O17P3, charge -3; SMILES NC(=O)c1ccc[n+]([C@@H]2O[C@H](COP(=O)([O-])OP(=O)([O-])OC[C@H]3O[C@@H](n4cnc5c(N)ncnc54)[C@H](OP(=O)([O-])[O-])[C@@H]3O)[C@@H](O)[C@H]2O)c1
Right side:
- a ketone [ketone]: CHEBI:17087; formula COR2, charge 0; SMILES [1*]C([2*])=O
- NADPH [NADPH(4−)]: CHEBI:57783; formula C21H26N7O17P3, charge -4; SMILES NC(=O)C1=CN([C@@H]2O[C@H](COP(=O)([O-])OP(=O)([O-])OC[C@H]3O[C@@H](n4cnc5c(N)ncnc54)[C@H](OP(=O)([O-])[O-])[C@@H]3O)[C@@H](O)[C@H]2O)C=CC1
- H(+) [hydron]: CHEBI:15378; formula H, charge 1; SMILES [H+]
Reaction SMILES (left to right): *C(*)O.NC(=O)C1=CC=C[N+]([C@@H]2O[C@H](COP(=O)([O-])OP(=O)([O-])OC[C@H]3O[C@@H](N4C=NC5=C4N=CN=C5N)[C@H](OP(=O)([O-])[O-])[C@@H]3O)[C@@H](O)[C@H]2O)=C1>>[1*]C([2*])=O.NC(=O)C1=CN([C@@H]2O[C@H](COP(=O)([O-])OP(=O)([O-])OC[C@H]3O[C@@H](N4C=NC5=C4N=CN=C5N)[C@H](OP(=O)([O-])[O-])[C@@H]3O)[C@@H](O)[C@H]2O)C=CC1.[H+]
Status: approved, chemically balanced.
Gene Ontology function: GO:0004090 carbonyl reductase (NADPH) activity
Cross-references: MetaCyc CARBONYL-REDUCTASE-NADPH-RXN; KEGG R03557
General form of 62 reaction(s):
- prostaglandin F2alpha + NADP(+) = prostaglandin D2 + NADPH + H(+) (RHEA:10140)
- GDP-6-deoxy-alpha-D-talose + NADP(+) = GDP-4-dehydro-alpha-D-rhamnose + NADPH + H(+) (RHEA:10724)
- 6-lactoyl-5,6,7,8-tetrahydropterin + NADP(+) = 6-pyruvoyl-5,6,7,8-tetrahydropterin + NADPH + H(+) (RHEA:11772)
- 9H-fluoren-9-ol + NADP(+) = 9H-fluoren-9-one + NADPH + H(+) (RHEA:12212)
- GDP-alpha-D-rhamnose + NADP(+) = GDP-4-dehydro-alpha-D-rhamnose + NADPH + H(+) (RHEA:13829)
- cholate + NADP(+) = 3alpha,7alpha-dihydroxy-12-oxo-5beta-cholanate + NADPH + H(+) (RHEA:14129)
- (17R,20S)-17,20-dihydroxypregn-4-en-3-one + NADP(+) = 17alpha-hydroxyprogesterone + NADPH + H(+) (RHEA:15857)
- (S)-indan-1-ol + NADP(+) = indan-1-one + NADPH + H(+) (RHEA:16321)
- 6-phospho-D-gluconate + NADP(+) = 6-phospho-2-dehydro-D-gluconate + NADPH + H(+) (RHEA:16817)
- xylitol + NADP(+) = L-xylulose + NADPH + H(+) (RHEA:17025)
- shikimate + NADP(+) = 3-dehydroshikimate + NADPH + H(+) (RHEA:17737)
- D-threitol + NADP(+) = D-erythrulose + NADPH + H(+) (RHEA:18005)
- L-quinate + NADP(+) = 3-dehydroquinate + NADPH + H(+) (RHEA:18425)
- a (3R,4R)-3-[(1S)-1-hydroxyalkyl]-4-(hydroxymethyl)oxolan-2-one + NADP(+) = a (3R,4R)-3-alkanoyl-4-(hydroxymethyl)oxolan-2-one + NADPH + H(+) (RHEA:18941)
- L-erythro-7,8-dihydrobiopterin + NADP(+) = L-sepiapterin + NADPH + H(+) (RHEA:18953)
- a 7beta-hydroxysteroid + NADP(+) = a 7-oxosteroid + NADPH + H(+) (RHEA:20233)
- prostaglandin D2 + NADP(+) = 15-oxoprostaglandin D2 + NADPH + H(+) (RHEA:20744)
- (S)-lactaldehyde + NADP(+) = methylglyoxal + NADPH + H(+) (RHEA:21748)
- propan-2-ol + NADP(+) = acetone + NADPH + H(+) (RHEA:21792)
- prostaglandin F2alpha + NADP(+) = prostaglandin E2 + NADPH + H(+) (RHEA:24508)
- benzoin + NADP(+) = benzil + NADPH + H(+) (RHEA:25960)
- 2-hydroxy-1-phenyl-1-propanone + NADP(+) = 1-phenyl-1,2-propanedione + NADPH + H(+) (RHEA:31891)
- (+)-thujan-3-ol + NADP(+) = (+)-thujan-3-one + NADPH + H(+) (RHEA:32339)
- L-threo-7,8-dihydrobiopterin + NADP(+) = L-sepiapterin + NADPH + H(+) (RHEA:32619)
- a 3alpha-hydroxysteroid + NADP(+) = a 3-oxosteroid + NADPH + H(+) (RHEA:34783)
- a 3beta-hydroxysteroid + NADP(+) = a 3-oxosteroid + NADPH + H(+) (RHEA:34787)
- acetoin + NADP(+) = diacetyl + NADPH + H(+) (RHEA:35607)
- an aldopyranose + NADP(+) = aldono-1,5-lactone + NADPH + H(+) (RHEA:36587)
- (6R)-L-erythro-5,6,7,8-tetrahydrobiopterin + NADP(+) = 6-lactoyl-5,6,7,8-tetrahydropterin + NADPH + H(+) (RHEA:42500)
- a (2S)-2-hydroxycarboxylate + NADP(+) = a 2-oxocarboxylate + NADPH + H(+) (RHEA:42768)
- (4R)-ipsdienol + NADP(+) = ipsdienone + NADPH + H(+) (RHEA:45116)
- prostaglandin D2 + NADPH + H(+) = 11beta-prostaglandin F2 + NADP(+) (RHEA:45316)
- 7-oxolithocholate + NADPH + H(+) = ursodeoxycholate + NADP(+) (RHEA:47540)
- chenodeoxycholate + NADP(+) = 7-oxolithocholate + NADPH + H(+) (RHEA:53820)
- a (2R,3S,4S)-leucoanthocyanidin + NADP(+) = a (2R,3R)-dihydroflavonol + NADPH + H(+) (RHEA:54444)
- a (3R,4R)-4,2'-dihydroxyisoflavan + NADP(+) = a (3R)-2'-hydroxyisoflavanone + NADPH + H(+) (RHEA:56284)
- 2-deoxy-D-glucose 6-phosphate + NADP(+) = 2-deoxy-6-phospho-D-glucono-1,5-lactone + NADPH + H(+) (RHEA:62068)
- isoepoxydon + NADP(+) = phyllostine + NADPH + H(+) (RHEA:62216)
- (R)-2-hydroxy-3-methylbutanoate + NADP(+) = 3-methyl-2-oxobutanoate + NADPH + H(+) (RHEA:62268)
- prostaglandin E2 + NADP(+) = 15-oxoprostaglandin E2 + NADPH + H(+) (RHEA:63476)
- prostaglandin F2alpha + NADP(+) = 15-oxoprostaglandin F2alpha + NADPH + H(+) (RHEA:63480)
- daunorubicin + NADPH + H(+) = 13-dihydrodaunorubicin + NADP(+) (RHEA:63504)
- D-xylofuranose + NADP(+) = D-xylono-1,4-lactone + NADPH + H(+) (RHEA:64416)
- glycochenodeoxycholate + NADP(+) = 7-oxoglycolithocholate + NADPH + H(+) (RHEA:65056)
- taurochenodeoxycholate + NADP(+) = 7-oxotaurolithocholate + NADPH + H(+) (RHEA:65060)
- 3beta-hydroxy-5beta-pregnane-20-one + NADPH + H(+) = 3beta,20alpha-dihydroxy-5beta-pregnane + NADP(+) (RHEA:65496)
- acetophenone + NADPH + H(+) = (R)-1-phenylethanol + NADP(+) (RHEA:68136)
- 2,5-hexanedione + 2 NADPH + 2 H(+) = (2R,5R)-hexanediol + 2 NADP(+) (RHEA:68140)
- ethyl 3-oxobutanoate + NADPH + H(+) = ethyl (R)-3-hydroxybutanoate + NADP(+) (RHEA:68144)
- 2-octanone + NADPH + H(+) = (2R)-octan-2-ol + NADP(+) (RHEA:68148)
- a 17beta-hydroxy steroid + NADP(+) = a 17-oxo steroid + NADPH + H(+) (RHEA:69284)
- cortisol + NADPH + H(+) = 20beta-dihydrocortisol + NADP(+) (RHEA:70215)
- corticosterone + NADPH + H(+) = 20beta-dihydrocorticosterone + NADP(+) (RHEA:70219)
- fumagillol + NADP(+) = 5-dehydrofumagillol + NADPH + H(+) (RHEA:74707)
- 3-oxocapnine + NADPH + H(+) = capnine + NADP(+) (RHEA:81575)
- 2-amino-3-oxo-octadecane-1-sulfonate + NADPH + H(+) = 2-amino-3-hydroxy-octadecane-1-sulfonate + NADP(+) (RHEA:81583)
- 2,5-hexanedione + 2 NADPH + 2 H(+) = (2S,5S)-hexanediol + 2 NADP(+) (RHEA:81719)
- (S)-3-chloro-1-phenyl-1-propanol + NADP(+) = 3-chloro-1-phenyl-1-propanone + NADPH + H(+) (RHEA:82231)
- deoxycholate + NADP(+) = 12-dehydrodeoxycholate + NADPH + H(+) (RHEA:84223)
- 3-O-{beta-D-Xyl-(1->3)-[beta-D-Gal-(1->2)]-beta-D-GlcA}-quillaic acid 4-dehydro-6-deoxy-beta-D-Glc ester + NADPH + H(+) = 3-O-{beta-D-Xyl-(1->3)-[beta-D-Gal-(1->2)]-beta-D-GlcA}-quillaic acid beta-D-Fuc ester + NADP(+) (RHEA:85047)
- 3-O-{alpha-L-Rha-(1->3)-[beta-D-Gal-(1->2)]-beta-D-GlcA}-quillaic acid 4-dehydro-6-deoxy-beta-D-Glc ester + NADPH + H(+) = 3-O-{alpha-L-Rha-(1->3)-[beta-D-Gal-(1->2)]-beta-D-GlcA}-quillaic acid beta-D-Fuc ester + NADP(+) (RHEA:85103)
- mithramycin DK + NADPH + H(+) = iso-mithramycin + NADP(+) (RHEA:85451)

Enzymes curated in Swiss-Prot (34 proteins, 14 organisms):
- Homo sapiens (Human): CBR3, Carbonyl reductase [NADPH] 3 (O75828; physiological direction right-to-left; experimental; PMID:18493841); CBR1, Carbonyl reductase [NADPH] 1 (P16152; experimental; PMID:17344335, PMID:1921984, PMID:7005231); KCNAB1, Voltage-gated potassium channel subunit beta-1 (Q14722; physiological direction right-to-left; by similarity); DHRS4, Dehydrogenase/reductase SDR family member 4 (Q9BTZ2; physiological direction right-to-left; experimental; PMID:18571493, PMID:19056333, PMID:23128527)
- Lentilactobacillus kefiri (Lactobacillus kefiri): adh, NADP-dependent (R)-specific alcohol dehydrogenase (Q6WVP7; experimental)
- Lodderomyces parapsilosis (strain CDC 317 / ATCC MYA-4646) (Yeast) (Candida parapsilosis): SCR2, Carbonyl reductase [NADPH] SCR2 (G8BHG4; physiological direction right-to-left; experimental; PMID:21505708, PMID:35801308); SCR3, Carbonyl reductase [NADPH] SCR3 (G8BHG5; physiological direction right-to-left; experimental; PMID:21505708); ADH, Carbonyl reductase [NADPH] ADH (G8BHG6; physiological direction right-to-left; experimental; PMID:17435004, PMID:18566346, PMID:19201968, PMID:21505708, PMID:35801308, PMID:26178068); SOU2, Carbonyl reductase [NADPH] SOU2 (G8BHG7; physiological direction right-to-left; experimental; PMID:21505708)
- Mus musculus (Mouse): Cbr2, Carbonyl reductase [NADPH] 2 (P08074; physiological direction right-to-left; experimental; PMID:7705352); Cbr1, Carbonyl reductase [NADPH] 1 (P48758; by similarity); Kcnab1, Voltage-gated potassium channel subunit beta-1 (P63143; physiological direction right-to-left; by similarity); Cbr3, Carbonyl reductase [NADPH] 3 (Q8K354; physiological direction left-to-right; by similarity); Dhrs4, Dehydrogenase/reductase SDR family member 4 (Q99LB2; physiological direction right-to-left; by similarity)
- Rattus norvegicus (Rat): Cbr3, Carbonyl reductase [NADPH] 3 (B2GV72; physiological direction right-to-left; experimental; PMID:18983987); Cbr1, Carbonyl reductase [NADPH] 1 (P47727; by similarity); Kcnab1, Voltage-gated potassium channel subunit beta-1 (P63144; physiological direction right-to-left; experimental; PMID:18222921); Dhrs4, Dehydrogenase/reductase SDR family member 4 (Q8VID1; physiological direction right-to-left; by similarity)
- Sus scrofa (Pig): CBR1, Carbonyl reductase [NADPH] 1 (Q28960; experimental; PMID:1597188); CBR2, Carbonyl reductase [NADPH] 2 (Q29529); DHRS4, Dehydrogenase/reductase SDR family member 4 (Q8WNV7; physiological direction right-to-left; experimental; PMID:12604222, PMID:19056333)
- Synechocystis sp. (strain ATCC 27184 / PCC 6803 / Kazusa): slr0942, Aldo/keto reductase slr0942 (P74308; experimental; PMID:24317062, PMID:25376835)
- Bos taurus (Bovine): CBR1, Carbonyl reductase [NADPH] 1 (Q3SZD7; by similarity); KCNAB1, Voltage-gated potassium channel subunit beta-1 (Q4PJK1; physiological direction right-to-left; by similarity); DHRS4, Dehydrogenase/reductase SDR family member 4 (Q8SPU8; physiological direction right-to-left; by similarity)
- Caenorhabditis elegans: dhrs-4, Dehydrogenase/reductase SDR family member 4 (G5EGA6; curator inference; PMID:21300042)
- Gallus gallus (Chicken): KCNAB1, Voltage-gated potassium channel subunit beta-1 (Q9PWR1; physiological direction right-to-left; by similarity)
- Macaca fascicularis (Crab-eating macaque) (Cynomolgus monkey): CBR1, Carbonyl reductase [NADPH] 1 (Q8MI29; by similarity)
- Mustela putorius (European polecat): KCNAB1, Voltage-gated potassium channel subunit beta-1 (Q28528; physiological direction right-to-left; by similarity)
- Oryctolagus cuniculus (Rabbit): CBR1, Carbonyl reductase [NADPH] 1 (P47844; by similarity); DHRS4, Dehydrogenase/reductase SDR family member 4 (Q9GKX2; physiological direction right-to-left; curator inference; PMID:12604222, PMID:19056333, PMID:9880795); KCNAB1, Voltage-gated potassium channel subunit beta-1 (Q9XT31; physiological direction right-to-left; by similarity)
- Pongo abelii (Sumatran orangutan) (Pongo pygmaeus abelii): DHRS4, Dehydrogenase/reductase SDR family member 4 (Q5RCF8; physiological direction right-to-left; by similarity); CBR1, Carbonyl reductase [NADPH] 1 (Q5RCU5; by similarity)

Literature: PMID:7005231, PMID:31888
